MNXR134994: Histamine transport in via proton symport

Reaction: PMF [side 1] + histamine [side 1] = PMF [side 2] + histamine [side 2]
Mass and charge balanced. Transport between compartments.
Compounds:
- PMF (MNXM01; mnx:PMF), H, charge 1, SMILES [H+]
- histamine (MNXM635; chebi:58432), C5H10N3, charge 1, SMILES [NH3+]CCC1=CNC=N1

The same reaction in each source database:
- ModelSEED rxn05706 (Histamine transport in via proton symport): H+ [outside] + Histamine [outside] = H+ [inside] + Histamine [inside]
- VMH HISTAt2: h [cytosol] + Histamine [cytosol] => h [extracellular] + Histamine [extracellular]
- VMH HISTAt2pp: h [cytosol] + Histamine [cytosol] => h [periplasm] + Histamine [periplasm]
